Organism: Pseudomonas aeruginosa PAO1
Location: Cytoplasmic Membrane
General function: oxidation-reduction process
Specific function: oxidoreductase activity

Reactions:
2-Me-Branched-234-Sat-FALD + NAD+ + Water => 2-Me-Branched-234-Sat-FA + NADH + Hydrogen ion
Odd-Straight-Chain-234-Sat-FALD + NAD+ + Water => Odd-Straight-Chain-234-Sat-FA + NADH + Hydrogen ion
Aldehydes + NAD+ + Water => Carboxylates + NADH + Hydrogen ion
Aldehydes + NADP+ + Water => Carboxylates + NADPH + Hydrogen ion

Gene Ontology:
Function: oxidoreductase activity
Process: oxidation-reduction process

Protein: probable aldehyde dehydrogenase (PA2378)